Automatic matches of the figure's words to Homo sapiens gene names (unchecked): C2, CFD, CFB, C3, CP, C5

Caption: Complement activation and immune regulation. The complement system can be activated by the classical pathway (CP), mannose-binding lectin (MBL) pathway and the alternative pathway (AP); all leads to the cleavage of C3 and C5 and the formation of C5b-C9. C3 is cleavaged by C3 convertases, which include C4bC2b of the CP and MBL pathways and C3bBb of the AP. C5 is cleavaged by C5 convertases, which include C4bC2bC3b of the CP and MBL pathways and C3bBbC3b of the AP. Activation of the complement system generates C4a, C3a, C3b and C5a fragments that are actively involved in immune responses. C3b opsonizes foreign antigens and apoptotic cells, promoting phagocytosis. C3a and C5a are anaphylatoxins that have multiple immune regulatory roles. The C5b-C9 may directly kill pathogens or cells. The sub-lytic C5b-9 can also promote inflammation.
Paper: Targeting the complement system for the management of retinal inflammatory and degenerative diseases. Heping Xu, et al. Eur J Pharmacol. 2016 Sep 15;787:94-104. PMC5026403, Fig. 2
Pathway figure: Complement activation and immune regulation
